SLC2A6 (Homo sapiens): relations recorded in Comparative Toxicogenomics Database
This database curates links between chemicals and genes. Its gene-to-gene pairs are inferred by rule, often only because both genes are linked to the same chemical, so the cited papers may not show a direct effect.

SLC2A6 has its expression controlled by TGFB1 [PMID 30165855].
SLC2A6 is affected by (-)-epigallocatechin 3-gallate [PMID 32512070]; 17beta-estradiol [PMID 30165855]; 2-palmitoylglycerol [PMID 37199045]; N(alpha)-methyl-L-tryptophan [PMID 31054353]; S-(1,2-dichlorovinyl)-L-cysteine [PMID 35811015]; acrylamide [PMID 32763439]; aldehyde [PMID 25014914]; antimycin A [PMID 33512557]; aristolochic acid A [PMID 33212167]; atrazine [PMID 22378314]; benzene [PMID 21147609]; butanal [PMID 26079696]; caffeine [PMID 35688186]; cisplatin [PMID 27392435, 27594783]; cyclophosphamide [PMID 21527772]; cyclosporin A [PMID 20106945, 25562108]; deguelin [PMID 33512557]; dexamethasone [PMID 25047013]; dimethyl sulfoxide [PMID 24834073]; doxorubicin [PMID 29803840]; etoposide [PMID 21527772]; lipopolysaccharide [PMID 35811015]; methyl methanesulfonate [PMID 21527772]; methylarsonous acid [PMID 23487506]; nickel atom [PMID 25583101].
SLC2A6 is affected by pentanal [PMID 26079696]; picoxystrobin [PMID 33512557]; propanal [PMID 26079696]; pyrimidifen [PMID 33512557]; rotenone [PMID 33512557]; sunitinib [PMID 31533062]; tebufenpyrad [PMID 33512557]; temozolomide [PMID 31758290]; thapsigargin [PMID 22378314]; thifluzamide [PMID 33512557]; tunicamycin [PMID 22378314]; urethane [PMID 28818685]; valproic acid [PMID 23179753, 29154799]; zidovudine [PMID 24292225].